MNXR167007: 3alpha-hydroxysteroid dehydrogenase (Re-specific)

Reaction: NADH + a 3-oxosteroid = a 3alpha-hydroxysteroid + NAD(+)
Not balanced or not checked.
Compounds:
- NADH (MNXM10; chebi:57945), C21H27N7O14P2, charge -2, SMILES NC(=O)C1=CN([C@@H]2O[C@H](COP(=O)([O-])OP(=O)([O-])OC[C@H]3O[C@@H](N4C=NC5=C4N=CN=C5N)[C@H](O)[C@@H]3O)[C@@H](O)[C@H]2O)C=CC1
- a 3-oxosteroid (MNXM734939; chebi:47788), C19H29O*, charge 0, SMILES [*]C1CCC2C3CCC4CC(=O)CCC4(C)C3CCC12C
- a 3alpha-hydroxysteroid (MNXM734975; chebi:36835), C19H31O*, charge 0, SMILES [*]C1CCC2C3CCC4C[C@H](O)CCC4(C)C3CCC12C
- NAD(+) (MNXM8; chebi:57540), C21H26N7O14P2, charge -1, SMILES NC(=O)C1=CC=C[N+]([C@@H]2O[C@H](COP(=O)([O-])OP(=O)([O-])OC[C@H]3O[C@@H](N4C=NC5=C4N=CN=C5N)[C@H](O)[C@@H]3O)[C@@H](O)[C@H]2O)=C1
EC numbers: 1.1.1.213 (3alpha-hydroxysteroid dehydrogenase (Re-specific)); 1.1.1.357 (3alpha-hydroxysteroid 3-dehydrogenase); 1.1.1.50 (3alpha-hydroxysteroid 3-dehydrogenase (Si-specific))

The same reaction in each source database:
- Rhea 34779: a 3alpha-hydroxysteroid + NAD(+) = a 3-oxosteroid + NADH + H(+)
